Ligand: jam2a
Organism: Danio rerio
Protein name: Junctional adhesion molecule 2A

Receptors in cell-cell communication lists:
f11r.1: listed by CellChatDB, ConnectomeDB2025; JAM signalling; cell-cell contact; KEGG: mmu04514; PMID 25119047
jam3b (Junctional adhesion molecule 3B): listed by CellChatDB, ConnectomeDB2025; JAM signalling; cell-cell contact; inferred from the human pair; PMID 11590146, 12070135, 16093349, 24357068
ITGA3_ITGB1: listed by CellChatDB; JAM signalling; cell-cell contact; PMID 12070135
ITGAV_ITGB1: listed by CellChatDB; JAM signalling; cell-cell contact; KEGG: mmu04514
f11r.2: listed by CellChatDB; JAM signalling; cell-cell contact; KEGG: mmu04514
igsf11: listed by CellChatDB; VISTA signalling; cell-cell contact; KEGG: mmu04514
itga4: listed by ConnectomeDB2025; inferred from the human pair; PMID 12070135
itgb1a: listed by ConnectomeDB2025; inferred from the human pair; PMID 12070135
jam2a (Junctional adhesion molecule 2A): listed by CellChatDB; JAM signalling; cell-cell contact; KEGG: mmu04514
jam2b: listed by CellChatDB; JAM signalling; cell-cell contact; KEGG: mmu04514
jam3a: listed by CellChatDB; JAM signalling; cell-cell contact; PMID 11590146